Operon: nsrR-rnr-rlmB-yjfI
Species: Escherichia coli K-12 MG1655
Database: RegulonDB 14.5
Location: 4406190-4411251, forward strand
Promoter sequences: the transcription start is the capital letter

Genes in order:
1. nsrR (b4178): DNA-binding transcriptional regulator NsrR
2. rnr (b4179): RNase R
3. rlmB (b4180): 23S rRNA 2'-O-ribose G2251 methyltransferase
4. yjfI (b4181): DUF2170 domain-containing protein YjfI
5. yjfJ (b4182): PspA family protein YjfJ

Transcription units:
- yjfI, yjfJ. Weak evidence.
- nsrR, rnr, rlmB, yjfI, from promoter nsrRp, start -146 from nsrR, sequence aattctggtacgcctggcagatattttgcctgccgggcgaacagtgtgatacattgctgtGtcgggtaagccattacgcta. Strong evidence, PMID 14622421.
